PKR
Mus musculus, iPTMnet

Note: the organism is that of the substrates

Substrates (phosphorylation sites) (1):
- Ilf3 (interleukin enhancer binding factor 3): T188 (UniProt); T315 (UniProt); PMID 21123651
